Stard6, StAR-related lipid transfer (START) domain containing 6 (Mus musculus)
============================================================

Lipid-related gene in the LIPID MAPS Proteome Database (LMP001922). Gene ID 170461. UniProt P59096.

Synonyms: 1700011K09Rik; 4833424I06Rik; 4933429L05Rik; AI644424
Alternate names: stAR-related lipid transfer protein 6; START domain containing protein 6; START domain-containing protein 6
Map Location: 18 E2 18 44.44 cM
Function: May be involved in the intracellular transport of sterols or other lipids. May bind cholesterol or other sterols (By similarity). {ECO:0000250}.
Similarity: Contains 1 START domain. {ECO:0000255 PROSITE- ProRule:PRU00197}.
Tissue Specificity: Testis.
GO function: cholesterol binding (ISA)
GO process: lipid transport (IEA)
Domains: START-like domain; START_lipid-bd_dom; Steroidogenic acute regulatory protein-like